Ace2 (MGI:MGI:1917258)
GO-CAM causal activity model. Organism: Mus musculus.

Annotated activities:
- Ace2 has carboxypeptidase activity [author statement supported by traceable reference: PMID 12075344]